N5-2,4-diaminobutanoate-N1-citryl-N3-decanoyl-N3-hydroxy-1,3-diaminopropane (cpd33918) in ModelSEED biochemistry

formula C23H41N4O9, charge -1, mass 517.598; SMILES CCCCCCCCCC(=O)N(O)CCCNC(=O)CC(O)(CC(=O)NCCC([NH3+])C(=O)[O-])C(=O)[O-]; InChIKey GYXCPQLTRPJKSK-UHFFFAOYSA-M

MetaCyc CPD-21011

Formed in:
- ATP + L-2,4-Diaminobutyrate + N1-citryl-N3-decanoyl-N3-hydroxy-1,3-diaminopropane <=> PPi + AMP + H+ + N5-2,4-diaminobutanoate-N1-citryl-N3-decanoyl-N3-hydroxy-1,3-diaminopropane (rxn42563)
Consumed in:
- ATP + 2-Oxoglutarate + N5-2,4-diaminobutanoate-N1-citryl-N3-decanoyl-N3-hydroxy-1,3-diaminopropane <=> PPi + AMP + H+ + baumannoferrin B (rxn45053)